M_3_Hydroxy_isobutyryl_CoA (cpd16268) in ModelSEED biochemistry

formula C25H39N7O18P3S, charge -3, mass 850.0

BiGG 3hibutcoa

Formed in:
- H2O + M_Methylacrylyl_CoA <=> M_3_Hydroxy_isobutyryl_CoA (rxn11391)
Consumed in:
- H2O + M_3_Hydroxy_isobutyryl_CoA <=> CoA + 2 H+ + M_3_Hydroxy_isobutyrate (rxn11392)